Pathway figure: Mitochondrial respiratory chain dysfunction alters ER sterol sensing and mevalonate pathway activity
Paper: Mitochondrial respiratory chain dysfunction alters ER sterol sensing and mevalonate pathway activity. Christopher Tadhg James Wall, et al. J Biol Chem. 2022 Mar;298(3):101652. PMC8892029, F7

Caption: Model summarizing the alterations of cholesterol homeostasis in response to mitochondrial respiratory chain dysfunction. Mitochondrial dysfunction leads to an increase of cholesterol on the ER membrane. This increase in cholesterol downregulates the activity of SREBP2, consequently suppressing the expression of mevalonate pathway genes. The increase in cholesterol also posttranslationally regulates ER membrane–bound enzymes such as HMGCR and SQLE, reducing their abundance. This multifaceted suppression of the mevalonate pathway affects the output, lowering the abundance of sterol precursors. Other metabolites are affected in a, yet poorly understood, complex-specific manner. Indicated are the observed changes in this study. The hypothesized order of events is indicated by black arrows. The directionality of changes is indicated by boxed arrows, red indicating an upregulation or increase and blue arrows indicating a downregulation or a decrease. Proteins are indicated with gray ovals. HMGCR, 3-Hydroxy-3-Methylglutaryl-CoA reductase; SQLE, squalene epoxidase; SREBP2, sterol regulatory element–binding protein 2.
